Human Papillomavirus-Associated Head and Neck Cancers. Where are We Now? A Systematic Review
Human Papillomavirus-Associated Head and Neck Cancers. Where are We Now? A Systematic Review. Miłosz Pinkiewicz, et al. Cancer Manag Res. 2022;14:3313-3324. PMC9709860, F2

The scheme demonstrates the HPV-induced cell cycle disruption. HPV E6 oncoprotein binds to p53 via E6AP and subsequently degrades it via a proteasome-mediated pathway. The retinoblastoma protein (pRb) is functionally inactivated by the HPV E7 oncoprotein. The tumor suppressor gene CDKN2A encodes the p16INK4A protein, a cyclin-dependent kinase inhibitor, which attaches and disrupts the cyclin D–CDK4 and cyclin D–CDK6 complexes. Loss of CDKN2A and the commonly seen amplification of cyclin D1 (CCND1) drive cells through the G1–S checkpoint of the cell cycle and promote unscheduled DNA replication.
